Organism: Homo sapiens
Modification: phosphorylation

Substrates and sites (the sources may list a subunit or partner of the modifying enzyme):
1. CDK1: Thr14 [Reactome, SIGNOR; PMID 10454565]; Tyr15 [REACH, Reactome, SIGNOR; PMID 10454565, 18794133]
2. CDK2: Thr14 [SIGNOR; PMID 10454565, 12411508, 22263797]; Tyr15 [KEA, REACH, Reactome, SIGNOR; PMID 15659558, 10454565, 27485204]
3. CDK4: Tyr17 [SIGNOR; PMID 23429262]
4. CDK6: Tyr24 [SIGNOR; PMID 23429262]

Enzyme: CDC25A
Protein name: M-phase inducer phosphatase 1